Disease: Schizophrenia
KEGG disease H01649
Category: Mental and behavioural disorder

Schizophrenia (SCZD) is a common serious psychotic illness that typically emerges in late adolescence and early adulthood. It is characterized by hallucinations and delusions (commonly known as positive symptoms), social withdrawal, alogia, and flat affect (negative symptoms), and cognitive disabilities. While treatments exist for the psychotic symptoms of schizophrenia, there is no effective therapy to prevent the cognitive impairments. The disorder is substantially heritable, but expression of the clinical phenotype is likely to involve the interplay of multiple susceptibility variants, epigenetic factors, and environmental influences. Although it has been suggested that many of the promising candidate genes are involved in the development and maintenance of synaptic function, the most of them remains to be identified. The pathogenic mechanisms underlying schizophrenia are unknown, but observers have repeatedly noted pathological features involving excessive loss of gray matter and reduced numbers of synaptic structures on neurons. Recently, it has been found that alleles of the C4 genes are associated with schizophrenia in proportion to their tendency to promote greater expression of C4A in the brain.

[Genes]
* (SCZD4) PRODH (proline dehydrogenase 1)
* (SCZD6) NRG1 (neuregulin 1)
* (SCZD9) DISC1 (DISC1 scaffold protein)
* (SCZD15) SHANK3 (SH3 and multiple ankyrin repeat domains 3)
* (SZCD17) NRXN1 (neurexin 1)
* (SCZD18) SLC1A1 (solute carrier family 1 member 1)
* (SCZD19) RBM12 (RNA binding motif protein 12)
* MTHFR (methylenetetrahydrofolate reductase)
* CHI3L1 (chitinase 3 like 1)
* SYN2 (synapsin II)
* DRD3 (dopamine receptor D3)
* RTN4R (reticulon 4 receptor)
* DAOA (D-amino acid oxidase activator)
* HTR2A (5-hydroxytryptamine receptor 2A)
* AKT1 (AKT serine/threonine kinase 1)
* C4A (complement C4A (Chido/Rodgers blood group))
* APOL2 (apolipoprotein L2)
* APOL4 (apolipoprotein L4)

[Pathways]
* Neuroactive ligand-receptor interaction (hsa04080)
* Dopaminergic synapse (hsa04728)
* Glutamatergic synapse (hsa04724)
* ErbB signaling pathway (hsa04012)

[Drugs]
* Chlorpromazine hydrochloride
* Fluphenazine decanoate
* Perphenazine
* Prochlorperazine maleate
* Trifluoperazine hydrochloride
* Thioridazine hydrochloride
* Haloperidol decanoate
* Haloperidol lactate
* Lumateperone tosylate
* Molindone hydrochloride
* Ziprasidone hydrochloride
* Ziprasidone mesylate
* Lurasidone hydrochloride
* Thiothixene
* Loxapine
* Loxapine succinate
* Clozapine
* Olanzapine
* Olanzapine pamoate
* Quetiapine fumarate
* Asenapine
* Asenapine maleate
* Olanzapine and samidorphan
* Risperidone
* Aripiprazole
* Aripiprazole lauroxil
* Aripiprazole hydrate
* Paliperidone
* Paliperidone palmitate
* Cariprazine hydrochloride
* Brexpiprazole
* Dexmedetomidine hydrochloride

[Classification]
* Human diseases in ICD-11 classification > 06 Mental, behavioural or neurodevelopmental disorders > Schizophrenia or other primary psychotic disorders > 6A20  Schizophrenia

[Cross-references]
* ICD-11: 6A20
* ICD-10: F20
* MeSH: D012559
* OMIM: 181500 600850 604906 603013 613950 614332 615232 617629

[References]
* Austin J. Schizophrenia: an update and review. J Genet Couns 14:329-40 (2005) doi:10.1007/s10897-005-1622-4
* Cacabelos R and Martinez-Bouza R. Genomics and pharmacogenomics of schizophrenia. CNS Neurosci Ther 17:541-65 (2011) PMID:20718829 [gene, drug]
* Li T et al. Evidence for association between novel polymorphisms in the PRODH gene and schizophrenia in a Chinese population. Am J Med Genet B Neuropsychiatr Genet 129B:13-5 (2004) PMID:15274030 [PRODH]
* Thiselton DL et al. No evidence for linkage or association of neuregulin-1 (NRG1) with disease in the Irish study of high-density schizophrenia families (ISHDSF). Mol Psychiatry 9:777-83; image 729 (2004) PMID:15197397 [NRG1]
* Millar JK et al. Disruption of two novel genes by a translocation co-segregating with schizophrenia. Hum Mol Genet 9:1415-23 (2000) PMID:10814723 [DISC1]
* Gauthier J et al. De novo mutations in the gene encoding the synaptic scaffolding protein SHANK3 in patients ascertained for schizophrenia. Proc Natl Acad Sci U S A 107:7863-8 (2010) PMID:20385823 [SHANK3]
* Rujescu D et al. Disruption of the neurexin 1 gene is associated with schizophrenia. Hum Mol Genet 18:988-96 (2009) PMID:18945720 [NRXN1]
* Myles-Worsley M et al. Deletion at the SLC1A1 glutamate transporter gene co-segregates with schizophrenia and bipolar schizoaffective disorder in a 5-generation family. Am J Med Genet B Neuropsychiatr Genet 162B:87-95 (2013) PMID:23341099 [SLC1A1]
* Steinberg S et al. Truncating mutations in RBM12 are associated with psychosis. Nat Genet 49:1251-1254 (2017) PMID:28628109 [RBM12]
* Sibani S et al. Characterization of six novel mutations in the methylenetetrahydrofolate reductase (MTHFR) gene in patients with homocystinuria. PMID:10679944 [MTHFR]
* Zhao X et al. Functional variants in the promoter region of Chitinase 3-like 1 (CHI3L1) and susceptibility to schizophrenia. Am J Hum Genet 80:12-8 (2007) PMID:17160890 [CHI3L1]
* Chen Q et al. Family-based association study of synapsin II and schizophrenia. Am J Hum Genet 75:873-7 (2004) PMID:15449241 [SYN2]
* Crocq MA et al. Association between schizophrenia and homozygosity at the dopamine D3 receptor gene. J Med Genet 29:858-60 (1992) PMID:1362221 [DRD3]
* Sinibaldi L et al. Mutations of the Nogo-66 receptor (RTN4R) gene in schizophrenia. Hum Mutat 24:534-5 (2004) PMID:15532024 [RTN4R]
* Chumakov I et al. Genetic and physiological data implicating the new human gene G72 and the gene for D-amino acid oxidase in schizophrenia. Proc Natl Acad Sci U S A 99:13675-80 (2002) PMID:12364586 [DAOA]
* Czerski PM et al. Association analysis of serotonin 2A receptor gene T102c polymorphism and schizophrenia. World J Biol Psychiatry 4:69-73 (2003) PMID:12692777 [HTR2A]
* Emamian ES et al. Convergent evidence for impaired AKT1-GSK3beta signaling in schizophrenia. Nat Genet 36:131-7 (2004) PMID:14745448 [AKT1]
* Sekar A et al. Schizophrenia risk from complex variation of complement component 4. Nature 530:177-83 (2016) PMID:26814963 [C4A]
* Mimmack ML et al. Gene expression analysis in schizophrenia: reproducible up-regulation of several members of the apolipoprotein L family located in a high-susceptibility locus for schizophrenia on chromosome 22. Proc Natl Acad Sci U S A 99:4680-5 (2002) PMID:11930015 [APOL2 APOL4]
